Organism: Mus musculus
Source: PhosphoSitePlus regulatory sites

Modified sites with a known effect (5):
- S232 phosphorylation: NRYGMGTsVERAAAS | domain E1_dh | function: enzymatic activity, inhibited | process: cell cycle regulation; signaling pathway regulation | PMID 21775648; 28632902; 30726738; 34988082; 36211560
- S293 phosphorylation: TYRYHGHsMSDPGVS | domain E1_dh | function: activity, induced; acetylation; enzymatic activity, inhibited | process: cell cycle regulation; cell differentiation, altered; carcinogenesis, altered | note: regulates histones acetylation | PMID 23290136; 25991547; 26930489; 27856638; 30429315; 30745576; 31242425; 31435015; 33826891; 34385317; 36211560
- S300 phosphorylation: SMSDPGVsYRTREEI | domain E1_dh | function: enzymatic activity, inhibited | PMID 31435015; 32079675; 33826891; 36211560
- K336 acetylation: LASVEELkEIDVEVR | domain E1_dh | function: enzymatic activity, inhibited; phosphorylation | PMID 23835326
- K385 acetylation: RGANQWIkFKSVS__ | function: enzymatic activity, inhibited | note: metabolic reprogramming associated with renal ?brosis | PMID 34518519

Protein: Pdha1 (pyruvate dehydrogenase E1 alpha 1)
Protein type: Amino Acid Metabolism - valine, leucine and isoleucine biosynthesis; Carbohydrate Metabolism - butanoate; Carbohydrate Metabolism - citrate (TCA) cycle; Carbohydrate Metabolism - glycolysis and gluconeogenesis; Carbohydrate Metabolism - pyruvate; EC 1.2.4.1; Mitochondrial; Oxidoreductase
UniProt: P35486
